An enzyme

[Reaction]
- a 2-amino-4-hydroxypteridine + H2O = a 2,4-dihydroxypteridine + NH3

[Reactions in KEGG]
- Pterin + H2O <=> 2,4-Dihydroxypteridine + Ammonia (R02815)

[Substrates]
- 2-amino-4-hydroxypteridine; H2O

[Products]
- 2,4-dihydroxypteridine; NH3

This enzyme is pterin deaminase.
EC 3.5.4.11
Class: Hydrolases > Acting on carbon-nitrogen bonds, other than peptide bonds > In cyclic amidines
Systematic name: 2-amino-4-hydroxypteridine aminohydrolase
Also called: acrasinase

[Comment]
- The animal enzyme is specific for pterin, isoxanthopterin and tetrahydropterin.

[History]
- EC 3.5.4.11 created 1965

[References]
- LEVENBERG B and HAYAISHI O. A bacterial pterin deaminase. J Biol Chem 234:955-61 (1959) PMID:13654299
- Rembold H and Simmersbach F. Catabolism of pteridine cofactors. II. A specific pterin deaminase in rat liver. Biochim Biophys Acta 184:589-96 (1969) PMID:5821022
